OGA (O-GlcNAcase)
Homo sapiens, CollecTRI2

Regulator class: candidate transcription cofactor
Content: signed links from curated resources and from text mining of abstracts (ExTRI2); counts in brackets are statements of an increase or a decrease

Activated targets (2):
- PPARGC1A (PPARG coactivator 1 alpha): ExTRI2; PMID 33486096
- NOS3 (nitric oxide synthase 3): ExTRI2; PMID 33316265

Repressed targets (4):
- MTOR (mechanistic target of rapamycin kinase): ExTRI2; PMID 28724388
- NDUFA9 (NADH:ubiquinone oxidoreductase subunit A9): ExTRI2; PMID 19004814
- SNCA (synuclein alpha): ExTRI2; PMID 28724388
- VEGFA (vascular endothelial growth factor A): ExTRI2; PMID 25352121

Targets with no sign in the literature, given a positive sign by the database's default rules (3):
- DES (desmin): ExTRI2; PMID 30344511
- OGT (O-linked N-acetylglucosamine (GlcNAc) transferase): ExTRI2; PMID 26407569, 25352121
- TXNIP (thioredoxin interacting protein): ExTRI2; PMID 31164864
